H2bl1 (MGI:MGI:1916632)
GO-CAM causal activity model. Organism: Mus musculus.

Other statements:
- H2bl1 (located in nucleus (part of spermatid)) [PMID 17261847]